Pathway figure: RhoA/Rho kinase signaling pathway
Paper: The Application of Rho Kinase Inhibitors in the Management of Glaucoma. Li-Ching Liu, et al. Int J Mol Sci. 2024 Jun;25(11). PMC11171673, F1
Candidate Homo sapiens genes, from OCR of the figure and alias matching: EDN1, ROCK1, ROCK2, FZD4, NMUR1, LPAR3, LGR6, MRGPRX3, MRGPRX4, GPR151, OXER1, GPRC6A, MRGPRX1, VN1R17P, GPR166P, GRM1, GRM2, GRM3, GRM4, GRM5, GRM6, GRM7, GRM8, CASR, GABBR1, GABBR2, GPR156, GPR158, GPR179, GPRC5A, GPRC5B, GPRC5C, GPRC5D, ARHGEF2, SLC2A4RG, RHOA, MTG1, PPP1R14A, PPP1R12A, MLC1, LIMK1, ETV5, EZR, RDX, MSN, ACTA1, ACTA2, ACTB, ACTC1, ACTG1, ACTG2

Caption: Schematic diagram of the RhoA/Rho kinase signaling pathway. When G protein-coupled receptors (GPCRs) bind to various ligands, such as endothelin-1 (ET-1), angiotensin II, and TGF-β, they activate guanine nucleotide exchange factors (GEFs) and, in turn, activate RhoA by converting it from an inactive GDP-bound state to an active GTP-bound form. This activation triggers the ROCK cascade, leading to the phosphorylation of downstream target proteins and subsequent cytoskeletal modifications. These changes cause contraction of the trabecular meshwork, reducing aqueous outflow through the conventional pathway and increasing intraocular pressure (IOP). ROCK inhibitors reduce IOP by blocking this cascade. GAP: GTPase-activating protein. ERM: ezrin-radixin-moesin. CPI-17: C-kinase-potentiated protein phosphatase one inhibitor of 17 kDa
